Gstz1 (MGI:MGI:1341859)
GO-CAM causal activity model. Organism: Mus musculus.

Annotated activities:
- Gstz1 has glutathione transferase activity [author statement supported by traceable reference: PMID 10373324]
- Gstz1 has maleylacetoacetate isomerase activity [sequence orthology: PMID 10373324]
- Gstz1 acts causally upstream of or within L-tyrosine catabolic process [author statement supported by traceable reference: PMID 10373324]
- Gstz1 acts causally upstream of or within L-phenylalanine catabolic process [author statement supported by traceable reference: PMID 10373324]
Other statements:
- Gstz1 (located in mitochondrion (part of brain)) [high throughput direct assay: PMID 14651853]
- Gstz1 (located in mitochondrion (part of heart)) [high throughput direct assay: PMID 14651853]
- Gstz1 (located in mitochondrion (part of liver)) [high throughput direct assay: PMID 14651853]
- Gstz1 (located in mitochondrion (part of metanephros)) [high throughput direct assay: PMID 14651853]